Candidate Homo sapiens genes, from OCR of the figure and alias matching: IRS1, ATF4, ATF6

Caption: Pathway linked to ER stress. Schematic representations of hepatocyte in a fatty liver. A lipid overload, free fatty acids, and cholesterol may induce ER stress leading to “unfolded protein response” in order to reestablish the ER homeostasis. Its prolonged and repetitive activation should trigger a proapoptotic and inflammatory pathway resulting in an increase of oxidative stress. The activity of UPR is fundamentally mediated through three transmembrane stress transducers (PERK, IRE1, and ATF6), which regulate the expression of proinflammatory and antioxidant genes. In a prolonged ER stress condition, the ROS production is also increased by the overexpression of ERO1, an inducible ER oxidoreductase. Saturated fatty acids and ER stress can reduce the activity or SERCA determining a disruption of ER calcium store which can act on mitochondria blocking ETC and forming mPTP resulting in an uncontrolled transition of cytochrome C and other proapoptotic factors into the cytosol. ATF4: activating transcription factor 4; ATF6: activating transcription factor 6; CHOP: C/EBP homologous protein; ER: endoplasmatic reticulum; ERO1: ER oxidoreductin 1; ETC: electron transport chain; IRE1: inositol-requiring signaling protein 1; IRS1: insulin receptor substrate 1; mPTP: mitochondrial permeability transition pore; PERK: protein kinase RNA-like ER kinase; ROS: reactive oxygen species; SERCA: sarco/endoplasmic reticulum CA2+-ATPase; UPR: unfolded protein response.
Paper: Role of Oxidative Stress in Pathophysiology of Nonalcoholic Fatty Liver Disease. Mario Masarone, et al. Oxid Med Cell Longev. 2018;2018:9547613. PMC6016172, Figure 2
Pathway figure: Pathway linked to ER stress
